Schematic diagram illustrating that lncRNA H19 positively regulates S1PR3 expression by disrupting HDAC2/H3K27ac binding in EPCs
Transplantation of engineered endothelial progenitor cells with H19 overexpression promotes arterial reendothelialization and inhibits neointimal hyperplasia. Yanchen Ye, et al. J Tissue Eng. 2025;16(NA). PMC11837068, F7

Schematic diagram illustrating that lncRNA H19 positively regulates S1PR3 expression by disrupting HDAC2/H3K27ac binding in EPCs.In the nucleus, H19 recruits HDAC2 and modulates H3K27ac levels at the S1PR3 promoter, thereby enhancing gene transcription. In the cytoplasm, S1PR3 activates PI3K/Akt signaling pathways, thereby promoting EPCs reendothelialization

Possible Homo sapiens genes, matched automatically to the figure's text: S1PR3, H19, IH, HDAC2
